Candidate Homo sapiens genes, from OCR of the figure and alias matching: PRKAR1B, DVL3, CTNNB1, PRKACB, PRKACG, FZD8, PRKACA, AKT3, FZD2, AKT1, FZD6, FZD10, FZD9, PRKAR1A, FZD3, AKT2, PRKAR2B, FZD7, FZD5, GSK3B, FZD4, FZD1, PRKAR2A

Caption: D2 receptor antagonists (e.g. haloperidol) and D2 receptor partial agonists (e.g. aripiprazole) bind with the dopamine D2-like receptor, resulting in the phosphorylation of Akt and the subsequent phosphorylation of GSK3β probably via biasedly antagonising D2R-mediated β-arrestin2, together with the activation of the Dvl-GSK3β-β-catenin pathway (A), which might contribute to the therapeutic effect of antipsychotics. On the other hand, antagonism of the D2-like receptors by aripiprazole and haloperidol leads to increased expression of GABAA (β-1) receptors probably via the activation of PKA activity (indicated as a dashed arrow) (B), and enhanced CREB1 activity via the activation of GSK3β activity and PKA activity (C), both of which might also be involved in the therapeutic actions of antipsychotics.
Paper: Chronic administration of aripiprazole activates GSK3β-dependent signalling pathways, and up-regulates GABAA receptor expression and CREB1 activity in rats. Bo Pan, et al. Sci Rep. 2016;6:30040. PMC4951756, F7
Pathway figure: Chronic administration of aripiprazole activates GSK3Beta-dependent signalling pathways, and up-regulates GABAA receptor expression and CREB1 activity in rats
